WNT4
Organism: Homo sapiens
Identifier: P56705
Protein name: Protein Wnt-4

Regulation collected from pathway and interaction resources:
- DKK1 (Dickkopf-related protein 1) inhibits WNT4 [ACSN, CellChatDB-cofactors; PMID 11448771, 17804805, 22807036]
- SFRP1 (Secreted frizzled-related protein 1) inhibits (majority of sources) or activates WNT4 [CancerCellMap, CellChatDB-cofactors, CellPhoneDB, Cui2007, HPRD, NetPath, SIGNOR, SPIKE, SignaLink3, Wang; PMID 11287180, 18988627, 23331499]
- WIF1 (Wnt inhibitory factor 1) inhibits WNT4 [CellChatDB-cofactors, CellPhoneDB, NetPath, Wang; PMID 15555925, 19755491]
- ESR1 (Estrogen receptor) activates WNT4 [SPIKE; PMID 20126574]
- PORCN (Protein-serine O-palmitoleoyltransferase porcupine) activates WNT4 [CellChatDB-cofactors, HPRD, Wang; PMID 10866835]
- SFRP2 (Secreted frizzled-related protein 2) inhibits WNT4 [CellChatDB-cofactors, CellPhoneDB, HPRD, NetPath, SPIKE, Wang; PMID 9853965]
- Signalling regulators without a cited paper, each inhibits WNT4: CER1, SFRP4, SFRP5 [CellChatDB-cofactors, CellPhoneDB, Wang]; DKK2, DKK4, DRAXIN, IGFBP4, NOTUM, SERPINF1, SOST, SOSTDC1 [CellChatDB-cofactors]; FRZB [CellChatDB-cofactors, CellPhoneDB]
- Signalling regulators without a cited paper, each activates WNT4: GLI1, GLI2, GLI3 [Wang]; RSPO1, RSPO2, RSPO3, RSPO4 [CellChatDB-cofactors]
- WT1 (Wilms tumor protein) induces transcription of WNT4 [ExTRI, GEREDB, NTNU.Curated; PMID 12082525, 20161747, 21871842, 22465478]
- EGR1 (Early growth response protein 1) represses transcription of WNT4 [DoRothEA-A, ExTRI, HTRI, HTRIdb, PAZAR, TRRUST, DoRothEA confidence A; PMID 18281035, 21436631]
- E2F1 (Transcription factor E2F1) induces transcription of WNT4 [ExTRI, NTNU.Curated; PMID 15964998]
- ESR2 (Estrogen receptor beta) regulates transcription of WNT4 [PAZAR; PMID 21235772]
- MTA3 (Metastasis-associated protein MTA3) represses transcription of WNT4 [ExTRI, NTNU.Curated; PMID 17050676]
- PAX2 (Paired box protein Pax-2) induces transcription of WNT4 [ExTRI, NTNU.Curated; PMID 16368682]
- PAX8 (Paired box protein Pax-8) regulates transcription of WNT4 [ORegAnno; PMID 25270402]
- RUNX3 (Runt-related transcription factor 3) represses transcription of WNT4 [TRRUST, DoRothEA confidence D; PMID 22171134]
- SOX11 (Transcription factor SOX-11) induces transcription of WNT4 [ExTRI, NTNU.Curated; PMID 22465478]
- TCF4 (Transcription factor 4) induces transcription of WNT4 [HOCOMOCO, TRRUST, DoRothEA confidence C; PMID 21436631]
- Transcription factors without a cited paper, each induces transcription of WNT4: PGR [KEGG, KEGG-MEDICUS]
- hsa-miR-1-3p targets the mRNA of WNT4 [miRTarBase; PMID 31814903]
- hsa-miR-129 targets the mRNA of WNT4 [miRTarBase; PMID 27556296]
- hsa-miR-16 targets the mRNA of WNT4 [miRTarBase; PMID 24130753]
- hsa-miR-24-3p targets the mRNA of WNT4 [miRTarBase; PMID 23027131]
- hsa-miR-29c targets the mRNA of WNT4 [miRTarBase; PMID 21436257]
- Binding partners, no direction known: DDX25 [KEGG]; THRA [KEGG]; THRB [KEGG]; TMEM37 [KEGG]; TRB [KEGG]; TRB [KEGG]

Intercellular roles and location: ecm, extracellular, intracellular, ligand, secreted
NetPath pathways: Wnt
SignaLink pathways: WNT